Reaction: O2 + Tetrahydrobiopterin + 1-O-Pyrenedecyl-sn-glycerol <-> H2O + Glycerol + 6,7-Dihydrobiopterin + Pyrenedecanal (SABIO-RK)

Homo sapiens: alkylglycerol monooxygenase (EC 1.14.16.5), AGMO (Q6ZNB7). Source: Identification of the gene encoding alkylglycerol monooxygenase defines a third class of tetrahydrobiopterin-dependent enzymes (PMID 20643956).
  - O2 + 1-O-Pyrenedecyl-sn-glycerol + Tetrahydrobiopterin => Glycerol + 6,7-Dihydrobiopterin + H2O + Pyrenedecanal
  - 1-O-Pyrenedecyl-sn-glycerol + Tetrahydrobiopterin + O2 => H2O + Glycerol + 6,7-Dihydrobiopterin + Pyrenedecanal